Pathway figure: Regulatory Proteins of Lactylation and Acetylation
Paper: Lactylation and acetylation: parallel paths, divergent deeds, and research dilemmas. Wei Jiang, et al. J Transl Med. 2026;24(NA). PMC13134354, F3
Text mining of the figure suggests these Homo sapiens genes: ACSS2, ACSS1, PDC, ACAA2, ACAA1, DPF2, NAA10, DLAT, AARS1, AARS2

Caption: Regulatory Proteins of Lactylation and Acetylation. Both lactylation and acetylation belong to acylation modifications, which are regulated by acyl - CoA synthetases, as well as the so-called “writers”, “readers”, and “erasers”. However, there are also some non-classical regulatory pathways. The figure was drawn using Figdraw
